PRRC1: innate immunity interactions
Curated in InnateDB. Organism: Homo sapiens.

- APP physically associates with PRRC1 (physical association). protein array, PMID 21832049